MNXR132353: reaction in the MetaNetX namespace

Reaction: N-[(R)-3-Hydroxybutyryl]-L-glutamyl-L-leucyl-2,3-diaminopropionyl-L-valyl-L-aspartyl-D-leucyl-L-leucyl-N-acetylcysteamine thioester (MNXM164928) = Surfactin containing Dap(3) (MNXM169181) + N-acetylcysteamine (MNXM63546) + H2O (WATER)
Not balanced or not checked.
EC numbers: 3.1.2

The same reaction in each source database:
- SABIO-RK 13809: N-[(R)-3-Hydroxybutyryl]-L-glutamyl-L-leucyl-2,3-diaminopropionyl-L-valyl-L-aspartyl-D-leucyl-L-leucyl-N-acetylcysteamine thioester = H2O + N-Acetylcysteamine + Surfactin containing Dap(3)
